Ligand: brucine
Type: natural product

Targets:
M1 receptor [CHRM1] (allosteric modulator, neutral; pKd 4.5; human; PMID 9495826)
M1 receptor [CHRM1] (allosteric modulator, positive; pKd 4.5-5.8; human; PMID 10101037, 9224827, 9495826)
M2 receptor [CHRM2] (allosteric modulator, negative; pKd 4.3; human; PMID 9495826)
M2 receptor [CHRM2] (allosteric modulator, positive; pKd 4.3-4.6; human; PMID 9224827, 9495826)
M3 receptor [CHRM3] (allosteric modulator, negative; pKd 3.6-4.0; human; PMID 9224827, 9495826)
M4 receptor [CHRM4] (allosteric modulator, negative; pKd 4.7-6.0; human; PMID 9224827, 9495826)
M5 receptor [CHRM5] (allosteric modulator, negative; pKd 2.9; human; PMID 9495826)